1-(1- pentyl-1H-indol-3-yl)-2-(2-methoxyphenyl)ethanone
organism not stated, Comparative Toxicogenomics Database, MeSH C569194

1-(1- pentyl-1H-indol-3-yl)-2-(2-methoxyphenyl)ethanone binds to protein:
- CNR1 (PMID 30766656)
